A biochemical reaction

Equation
N-(1-Deoxy-D-fructos-1-yl)amine + Oxygen + H2O <=> (1-Deoxy-D-fructos-1-yl)amine + Aldehyde + Hydrogen peroxide

Compounds
- H2O (C00001, H2O)
- Oxygen (C00007, O2)
- Hydrogen peroxide (C00027, H2O2)
- Aldehyde (C00071, CHOR)
- N-(1-Deoxy-D-fructos-1-yl)amine (C22523)
- (1-Deoxy-D-fructos-1-yl)amine (C22526)

Name of this reaction: N-(1-deoxy-D-fructos-1-yl)amine:oxygen oxidoreductase (fructosamine-forming)
KEGG reaction R13027

Enzymes
- fructosyl amine oxidase (fructosamine-forming) (EC 1.5.3.26)

Cross-references
- RHEA: 77882
